Alprazolam
Mus musculus, Comparative Toxicogenomics Database, MeSH D000525

Alprazolam results in decreased expression of protein:
- Il2 (PMID 1624223)

Effects on cell and tissue processes:
- Alprazolam inhibits the reaction [Amino Acids, Peptides, and Proteins results in increased cell population proliferation], in Spleen, T-Lymphocytes, Cells, Cultured (PMID 1624223)
- IL2RA protein inhibits the reaction [Alprazolam inhibits the reaction [Amino Acids, Peptides, and Proteins results in increased cell population proliferation]], in Spleen, T-Lymphocytes, Cells, Cultured (PMID 1624223)
